Organism: Caenorhabditis elegans

Components:
1. lin-35 (Retinoblastoma-like protein homolog lin-35, UniProt G5EDT1)
2. efl-1 (UniProt G5EF11)
3. lin-9 (Protein lin-9, UniProt P30630)
4. lin-53 (Probable histone-binding protein lin-53, UniProt P90916)
5. lin-52 (Protein lin-52, UniProt Q10120)
6. dpl-1 (Transcription factor dpl-1, UniProt Q22703)
7. lin-37 (UniProt Q23482)
8. lin-54 (Protein lin-54, UniProt Q95QD7)

Evidence: biological system reconstruction evidence based on inference from background scientific knowledge used in manual assertion (ECO:0005547)
References: PMID 9875852, PMID 17075059, PMID 11463372

Complex: DRM complex
Complex Portal accession: CPX-1100
Also called: DP, Rb and MuvB (DRM) complex; DREAM complex

Transcription factor complex with a role in in germline X-chromosome regulation. Appears to repress transcription of germline-expressed genes and promote expression of somatic and X-linked genes. The complex represses transcription in vulval precursor cells to negatively regulate vulval development. This is most probably via antagonism of the Ras-signalling pathway.

Gene Ontology: negative regulation of vulval development (GO:0040027); DRM complex (GO:0070176); regulation of DNA-templated transcription (GO:0006355)